# Lenalidomide
KEGG drug group DG00744

Class:
Antineoplastic
DG03350  Thalidomide derivative
Anti-inflammatory
DG01985  Disease modifying anti-rheumatic drug (DMARD)
DG01936  TNF inhibitor

Members:
D04687  Lenalidomide (JAN/USAN/INN)  <JP/US>
D09813  Lenalidomide hydrate (JAN)  <JP>

Comment:
ATC code: L04AX04
